# Danaparoid sodium (JAN/USAN)
KEGG drug D03644
Also called: Orgaran (TN)

## Properties
  Component: Sodium salts of heparan sulfate, Dermatan sulfate, Chondroitin sulfate

## Efficacy
  Anticoagulant, Antithrombotic, Antithrombin III activator

## Targets
  SERPINC1 (AT3)

## Pathways of the targets
  Complement and coagulation cascades (hsa04610)

## Class
  Blood modifier agent
  DG01950  Antithrombotic agent
  DG01709  Heparin anticoagulant

## Classification
  Anatomical Therapeutic Chemical (ATC) classification > B BLOOD AND BLOOD FORMING ORGANS > B01 ANTITHROMBOTIC AGENTS > B01A ANTITHROMBOTIC AGENTS > B01AB Heparin group > B01AB09 Danaparoid
  Drug groups > Blood modifier agent > DG01950  Antithrombotic agent > DG01709  Heparin anticoagulant
  Target-based classification of drugs > Peptidases and inhibitors > Peptidase inhibitors > Serpin family > SERPINC1 (AT3)
  New drug approvals in Japan [br08318.html] > Drugs with new active ingredients

## Comment
  Danaparoid is a low molecular weight heparinoid.
  Danaparoid binds to antithrombin III, and the complex inactivates thrombin powerfully.
  ATC code: B01AB09

## Cross-references
  CAS: 57459-72-0
  PubChem: 17397744
